Relations of Homo sapiens CHRM2 in Comparative Toxicogenomics Database, through Pathway Commons
Gene-to-gene relations here were derived automatically, often by joining two papers through a shared chemical. They need not mean that one gene acts on the other.

CHRM2 changes the state of GPT [PMID 32234387].
CHRM2 has its expression controlled by APOE.
CHRM2 has its state changed by ACHE [PMID 9224827, 10069518, 10101037, 22240983, 22542756]; ALB [PMID 9224827, 10069518, 10101037, 26902639, 31362050]; BCHE [PMID 9224827, 10069518, 10101037, 23178380]; BDNF [PMID 9224827, 10069518, 10101037, 30200437]; CHD8 [PMID 9224827, 10069518, 10101037, 34259569]; MTHFR [PMID 9224827, 10069518, 10101037]; PON1 [PMID 9224827, 10069518, 10101037, 21329748, 21807078, 22414384 and 1 more]; SLC22A3 [PMID 15140916, 16263091, 17613726]; SLURP1 [PMID 9224827, 10069518, 10101037, 24365495].
CHRM2 is affected by (+)-pilocarpine [PMID 32234387]; 2-[2,3-bis[2-(triethylammonio)ethoxy]phenoxy]ethyl-triethylammonium [PMID 9846649, 15937215, 16641315]; 4-DAMP(1+) [PMID 11306684]; Atropine; Bardoxolone methyl [PMID 28790194]; CGP 52608 [PMID 28238834]; Eburnamonine [PMID 9224827]; KT 5720 [PMID 10860942]; KT 5823 [PMID 10860942]; Omadacycline; Pipecuronium [PMID 9846649]; Tropicamide [PMID 11306684]; acetylcholine; aflatoxin B1 [PMID 27153756]; all-trans-retinoic acid [PMID 23724009]; benzo[a]pyrene [PMID 27901495, 32234424]; bethanechol; bisphenol A [PMID 25594700, 29275510]; brucine [PMID 9495826, 10069518]; cannabidiol [PMID 27918106]; caracurine VII; carbachol; chlorpyrifos [PMID 17452286, 18812211, 30278244, 31618664]; darifenacin; doxorubicin [PMID 29803840].
CHRM2 is affected by furtrethonium; ketamine [PMID 12456425]; methoctramine tetrahydrochloride [PMID 9846649]; methscopolamine; oxotremorine M; oxybutynin; pancuronium [PMID 9846649]; paraoxon [PMID 21787676]; parathion; pyrrolidines; rocuronium [PMID 9846649]; staurosporine [PMID 10860942]; strychnine [PMID 9495826]; sunitinib [PMID 31533062]; tetrachloromethane [PMID 32234387]; tiotropium bromide; tolterodine tartrate; tungsten molecular entity [PMID 28666766]; vecuronium bromide [PMID 9846649].
CHRM2 is in a complex with RORA.